Organism: Homo sapiens
Modification: dephosphorylation

Substrates and sites (the sources may list a subunit or partner of the modifying enzyme):
1. CFL1: Ser3 [DEPOD; PMID 11832213, 14531860]

Enzyme: SSH2
Protein name: Protein phosphatase Slingshot homolog 2